Organism: Salmonella paratyphi A (strain ATCC 9150 / SARB42)

Sub-pathway: D-glycerate from galactarate
Step 2 of 3: 5-keto-4-deoxy-D-glucarate aldolase, gene garL (SPA3118), UniProt Q5PCB8, EC 4.1.2.20
  5-dehydro-4-deoxy-D-glucarate = 2-hydroxy-3-oxopropanoate + pyruvate [RHEA:27726]
  2-dehydro-3-deoxy-D-glucarate = 2-hydroxy-3-oxopropanoate + pyruvate [RHEA:10268]
  Cofactors: Mg(2+)
  Evidence for the pathway: by sequence model

Pathway: galactarate degradation (carbohydrate acid metabolism) in Salmonella paratyphi A (strain ATCC 9150 / SARB42).
